Organism: Acaryochloris marina (strain MBIC 11017)

Member: Putative 8-amino-7-oxononanoate synthase, gene bioF (AM1_2296), UniProt B0C205, EC 2.3.1.47
  6-carboxyhexanoyl-[ACP] + L-alanine + H(+) = (8S)-8-amino-7-oxononanoate + holo-[ACP] + CO2 [RHEA:42288]
  Cofactors: pyridoxal 5'-phosphate

Sub-pathway: biotin from 7,8-diaminononanoate
Step 2 of 2: Biotin synthase, gene bioB (AM1_1733), UniProt B0CC69, EC 2.8.1.6
  (4R,5S)-dethiobiotin + (sulfur carrier)-SH + 2 reduced [2Fe-2S]-[ferredoxin] + 2 S-adenosyl-L-methionine = (sulfur carrier)-H + biotin + 2 5'-deoxyadenosine + 2 L-methionine + 2 oxidized [2Fe-2S]-[ferredoxin] [RHEA:22060]
  Cofactors: [4Fe-4S] cluster, [2Fe-2S] cluster
  Evidence for the pathway: by sequence model

Pathway: biotin biosynthesis (cofactor biosynthesis) in Acaryochloris marina (strain MBIC 11017).
